a cis,cis-delta21,39-3-hydroxyC58:2-[acp] (cpd28419) in ModelSEED biochemistry

formula C72H136N3O10PR2S, charge 0; SMILES *[NH2+][C@@H](COP(=O)([O-])OCC(C)(C)[C@@H](O)C(=O)NCCC(=O)NCCSC(=O)C[C@H](O)CCCCCCCCCCCCCCCCC/C=C\CCCCCCCCCCCCCCCC/C=C\CCCCCCCCCCCCCCCCCC)C(*)=O

Synonyms: a cis,cis-delta-21,39-3-hydroxy-C58:2-[acyl-carrier-protein]; cis-cis-D21-39-3-hydroxyC58-2-ACPs

MetaCyc cis-cis-D21-39-3-hydroxyC58-2-ACPs

Formed in:
- NADPH + H+ + a cis,cis-delta21,39-3-oxo-C58:2-[acp] <=> NADP + a cis,cis-delta21,39-3-hydroxyC58:2-[acp] (rxn26686, EC 1.1.1.100)
Consumed in:
- a cis,cis-delta21,39-3-hydroxyC58:2-[acp] <=> H2O + a trans-delta2-cis,cis-delta21,39-C58:3-[acp] (rxn26689)